Curated chemical-gene interactions, Comparative Toxicogenomics Database
Organism: Homo sapiens

Effects on cell and tissue processes:
- the compound results in decreased respiratory electron transport chain, in Kidney Tubules, Proximal, Cells, Cultured, Mitochondria (PMID 25926417)

Compound: N,N,N',N'-tetramethyl-4,4'-methylenedianiline (MeSH C035472)
